Reaction: O2 + Raffinose <-> Unknown + H2O2 (SABIO-RK)

Gibberella zeae: galactose oxidase (EC 1.1.3.9).
  - Raffinose + O2 => H2O2 + Unknown; rate law Michaelis-Menten; pH 7, 22 °C; concentration(unknown compound) 0.015 mg/ml, Km(Raffinose) 0.025 M